A KEGG ortholog group

Functional classification
- KEGG Orthology (KO) > Not Included in Pathway or Brite > Unclassified: metabolism > Enzymes with EC numbers
- Enzymes > 2. Transferases > 2.1  Transferring one-carbon groups > 2.1.1  Methyltransferases > 2.1.1.265  this ortholog

The ortholog described above: tellurite methyltransferase
KEGG ortholog K16868
Symbol: tehB
EC: 2.1.1.265

Genes in model organisms
- Escherichia coli K-12 MG1655: tehB

Cross-references
- COG: COG0500
- GO: 0035797

References
- Liu M et al. Escherichia coli TehB requires S-adenosylmethionine as a cofactor to mediate tellurite resistance. J Bacteriol 182:6509-13 (2000) PMID:11053398
